Molecular-signalling pathways activated by methamphetamine contribute to cardiotoxicity
A Mechanistic Review on Toxicity Effects of Methamphetamine. Fitri Fareez Ramli, et al. Int J Med Sci. 2025;22(3). PMC11783064, F3

Molecular-signalling pathways activated by methamphetamine contribute to cardiotoxicity. Methamphetamine induces ROS formation by stimulating NADPH oxidases 2 to generate ROS. ROS then causes lipid peroxidation and activates S1R/CREB/Fis1 and Nrf2/HO1 pathways. Also, methamphetamine promotes cell apoptosis by stimulating the Bax/Bcl2/caspase-3 pathways. Fibrotic-inducing properties of methamphetamine are mediated through the TAAR1/cAMP/LO pathway. The positive symbols represent the stimulatory effects of methamphetamine (denim blue), whereas the negative symbols represent the inhibitory effects. Abbreviations and colour coding: cAMP: cyclic adenosine 3,5-monophosphate (Uranian blue); CSE: cystathionine gamma-lyase; CREB: cAMP response element-binding protein; CytC: cytochrome C (baby blue); Fis1: mitochondrial fission-1 protein; HO-1: heme-oxygenase-1; H2S: hydrogen sulfide (pastel purple); keap1: Kelch-like ECH-associating protein 1; LO: lysyl oxidase; MDA: malondialdehyde (orange); NOX: NADPH oxidases; Nrf2: nuclear factor-erythroid factor 2-related factor 2; ROS: reactive oxygen species (red); S1R: Sigmar 1, TAAR1: trace amine-associated receptor 1. Additional colour coding: Caspase-9 (light orange), caspase-3 (salmon pink)

Candidate Homo sapiens genes, from OCR of the figure and alias matching: FIS1, BCL2, TAAR1, KEAP1, BAX
